Pathway: pentose phosphate pathway
Organism: Vibrio cholerae serotype O1 (strain ATCC 39541 / Classical Ogawa 395 / O395)

Class: Carbohydrate degradation

Sub-pathway: D-ribose 5-phosphate from D-ribulose 5-phosphate (non-oxidative stage)
Step 1 of 1: Ribose-5-phosphate isomerase A, gene rpiA (VC0395_A2056), UniProt A5F5G0, EC 5.3.1.6
  aldehydo-D-ribose 5-phosphate = D-ribulose 5-phosphate [RHEA:14657]
  Function: Catalyzes the reversible conversion of ribose-5-phosphate to ribulose 5-phosphate.
  Evidence for the pathway: by sequence model

Sub-pathway: D-glyceraldehyde 3-phosphate and beta-D-fructose 6-phosphate from D-ribose 5-phosphate and D-xylulose 5-phosphate (non-oxidative stage)
Step 2 of 3: Transaldolase, gene tal (VC0395_0564), UniProt A5F028, EC 2.2.1.2
  D-sedoheptulose 7-phosphate + D-glyceraldehyde 3-phosphate = D-erythrose 4-phosphate + beta-D-fructose 6-phosphate [RHEA:17053]
  Location: Cytoplasm
  Evidence for the pathway: by sequence model
